Regulator: TRIM8 (tripartite motif containing 8)
Species: Homo sapiens
Database: CollecTRI2
Regulator class: transcription cofactor
Content: signed links from curated resources and from text mining of abstracts (ExTRI2); counts in brackets are statements of an increase or a decrease

Activated targets (18):
- GFAP (glial fibrillary acidic protein): ExTRI2; PMID 31917201
- SOX2 (SRY-box transcription factor 2): ExTRI2 (2 up, 0 down); PMID 28100038
- MYC (MYC proto-oncogene, bHLH transcription factor): ExTRI2; PMID 28100038
- BAX (BCL2 associated X, apoptosis regulator): ExTRI2; PMID 32841049
- PTGS2 (prostaglandin-endoperoxide synthase 2): ExTRI2; PMID 32757662
- IL6 (interleukin 6): ExTRI2 (3 up, 1 down); PMID 28747347, 30527811, 32757662
- NLRP3 (NLR family pyrin domain containing 3): ExTRI2; PMID 34916780
- CASP3 (caspase 3): ExTRI2; PMID 32841049, 29678622
- JUN (Jun proto-oncogene, AP-1 transcription factor subunit): GOA; PMID 23077300
- PYCARD (PYD and CARD domain containing): ExTRI2; PMID 34916780
- GADD45A (growth arrest and DNA damage inducible alpha): ExTRI2; PMID 22262183
- CASP1 (caspase 1): ExTRI2; PMID 34916780
- PROM1 (prominin 1): ExTRI2; PMID 28100038
- MAP3K7 (mitogen-activated protein kinase kinase kinase 7): ExTRI2; PMID 27956576
- IL1B (interleukin 1 beta): ExTRI2 (3 up, 0 down); PMID 30527811, 34916780
- TP53 (tumor protein p53): ExTRI2 (2 up, 1 down); PMID 28327152, 25277184, 22262183, 29182544, 31781486
- CDKN1A (cyclin dependent kinase inhibitor 1A): ExTRI2; PMID 22262183
- TNF (tumor necrosis factor): ExTRI2 (4 up, 1 down); PMID 30527811, 28747347, 32757662, 32517883

Repressed targets (13):
- ACAN (aggrecan): ExTRI2; PMID 32757662
- BCL2 (BCL2 apoptosis regulator): ExTRI2; PMID 32841049
- CCL5 (C-C motif chemokine ligand 5): ExTRI2; PMID 28747347
- GPX1 (glutathione peroxidase 1): ExTRI2; PMID 35968584
- HMOX1 (heme oxygenase 1): ExTRI2; PMID 30527811
- IFNB1 (interferon beta 1): ExTRI2; PMID 28747347
- NANOG (Nanog homeobox): ExTRI2 (0 up, 2 down); PMID 21689689
- NFE2L2 (NFE2 like bZIP transcription factor 2): ExTRI2 (0 up, 4 down); PMID 30527811, 31862654
- NFKBIA (NFKB inhibitor alpha): ExTRI2; PMID 36617827
- PIAS3 (protein inhibitor of activated STAT 3): ExTRI2 (0 up, 2 down); PMID 20516148, 28100038
- RELA (RELA proto-oncogene, NF-kB subunit): ExTRI2; PMID 23152791
- SOCS1 (suppressor of cytokine signaling 1): ExTRI2; PMID 12163497
- STAT3 (signal transducer and activator of transcription 3): ExTRI2 (3 up, 2 down); PMID 28100038, 20516148

Targets with no sign in the literature, given a positive sign by the database's default rules (3):
- IRF7 (interferon regulatory factor 7): ExTRI2; PMID 31799391
- MIR34A (microRNA 34a): ExTRI2; PMID 28327152
- MYCN (MYCN proto-oncogene, bHLH transcription factor): ExTRI2; PMID 28327152
